CTRB1: pathway-derived functional interactions
Reactome functional interaction network. Organism: Homo sapiens.

CTRB1 acts on [catalysis] MMP10, MMP3, TCN1.